Target: KCNK1
Organism: Homo sapiens
Identifier: O00180
Protein name: Potassium channel subfamily K member 1

Regulation collected from pathway and interaction resources:
- FOXP3 (Forkhead box protein P3) regulates transcription of KCNK1 [HTRIdb; PMID 20554955]
- Binding partners, no direction known: KCNK1 [DIP, HINT, HPRD; PMID 20498050, 22282804, 8978667]; UBE2I [HINT, HPRD; PMID 15820677, 20498050]

Intercellular roles and location: intracellular, ion channel, peripheral, plasma membrane, receptor, transmembrane, transporter